Text mining of the figure suggests these Homo sapiens genes: COP1

Caption: The UVR8 photocycle.The UVR8 homodimer is monomerised by UV-B, with UV-B absorption proceeding via a tryptophan-based chromophore. The UVR8 monomer interacts directly with COP1 to initiate UV-B signaling. UVR8 monomer is redimerized through the action of RUP1 and RUP2, which disrupts the UVR8-COP1 interaction, inactivates the signaling pathway and regenerates the UVR8 homodimer again ready for UV-B perception.
Paper: The UVR8 UV-B Photoreceptor: Perception, Signaling and Response. Kimberley Tilbrook, et al. Arabidopsis Book. 2013;11:e0164. PMC3711356, F4
Pathway figure: The UVR8 photocycle.The UVR8 homodimer is monomerised by UV-B, with UV-B absorption proceeding via a tryptophan-based chromophore
